CTTNBP2NL (Homo sapiens): relations recorded in PhosphoSitePlus

CTTNBP2NL has its phosphorylation controlled by CDK2 [PMID 15302935, 18847512, 19276368, 19651622, 19664995, 20068231 and 16 more].